Pathway: L-methionine biosynthesis via de novo pathway
Organism: Leptospira interrogans serogroup Icterohaemorrhagiae serovar copenhageni (strain Fiocruz L1-130)

Class: Amino-acid biosynthesis

Sub-pathway: L-homoserine from L-aspartate
Step 2 of 3: Aspartate-semialdehyde dehydrogenase, gene asd (LIC_20266), UniProt Q75FC8, EC 1.2.1.11
  L-aspartate 4-semialdehyde + phosphate + NADP(+) = 4-phospho-L-aspartate + NADPH + H(+) [RHEA:24284]
  Function: Catalyzes the NADPH-dependent formation of L-aspartate-semialdehyde (L-ASA) by the reductive dephosphorylation of L-aspartyl-4-phosphate.
  Evidence for the pathway: by sequence model

Sub-pathway: O-acetyl-L-homoserine from L-homoserine
Step 1 of 1: Homoserine O-acetyltransferase, gene metXA (LIC_11853), UniProt Q72R95, EC 2.3.1.31
  L-homoserine + acetyl-CoA = O-acetyl-L-homoserine + CoA [RHEA:13701]
  Location: Cytoplasm
  Evidence for the pathway: by sequence model
